Simplified scheme of xanthophylls biosynthesis
5′-UTR allelic variants and expression of the lycopene-ɛ-cyclase LCYE gene in maize (Zea mays L.) inbred lines of Russian selection. D.Kh. Arkhestova, et al. Vavilovskii Zhurnal Genet Selektsii. 2023 Sep;27(5):NA. PMC10556851, F1

Phytoene synthase PSY catalyzes the synthesis of phytoene, from which translycopene is formed as a result of several successive reactions. Further, the metabolic pathway is divided into β,β- and β,ε-branches, which lead to the production of β-carotene and α-carotene, respectively, and then β-cryptoxanthin and xanthophylls – zeaxanthin, antheraxanthin, violaxanthin (β,β-carotenoids) and lutein (β,ε-carotenoids). The modification of β-carotene and violaxanthin under the action of carotenoid-cleaving dioxygenases leads to the synthesis of apocarotenoids – strigolactones and abscisic acid (ABA), respectively.
